Androgens
organism not stated, Comparative Toxicogenomics Database, MeSH D000728

Androgens results in increased activity of protein:
- AR (PMID 15378487)

Androgens results in increased expression of:
- FGF8 (PMID 12779088)

Androgens binds to protein:
- MSMB (PMID 3940634)

Interactions in context:
- CREBBP protein promotes the reaction [Androgens results in increased activity of AR protein] (PMID 15378487)
- CYP19A1 protein affects the metabolism of Androgens (PMID 15983630, 16039845)
- CYP19A1 protein results in increased metabolism of Androgens (PMID 10814527)
- [CYP19A1 protein results in increased metabolism of Androgens] which results in increased chemical synthesis of Estrogens (PMID 10814527)
- IL1B protein promotes the reaction [CYP19A1 protein affects the metabolism of Androgens] (PMID 15983630)
- IL6 protein promotes the reaction [CYP19A1 protein affects the metabolism of Androgens] (PMID 15983630)
- TNF protein promotes the reaction [CYP19A1 protein affects the metabolism of Androgens] (PMID 15983630)
- [Troglitazone results in decreased activity of CYP19A1 protein] inhibits the reaction [[CYP19A1 protein results in increased metabolism of Androgens] which results in increased chemical synthesis of Estrogens] (PMID 10814527)
